NKP2 (SGD:S000004307)
Organism: Saccharomyces cerevisiae S288C
Type: Gene Ontology causal activity model

Annotated activities:
- NKP2 acts in chromosome segregation [mutant phenotype: PMID 24385296]
- NKP2 has no recorded molecular function [no data found: GO_REF:0000015]
Other statements:
- NKP2 (located in kinetochore) [direct assay: PMID 12408861]